Mpdz (MGI:MGI:1343489)
Organism: Mus musculus
Type: Gene Ontology causal activity model

Annotated activities:
- Mpdz acts causally upstream of or within cell adhesion [PMID 11689568]
- Mpdz has protein binding; input Crb1 [PMID 15316081]
- Mpdz has protein binding; input Cldn1 [PMID 11689568]
- Mpdz has protein binding; input Pals1 [PMID 19506035]
- Mpdz has protein binding; input Fat4 [PMID 19506035]
- Mpdz has protein binding; input Amot [PMID 18824598]
- Mpdz has protein binding; input F11r [PMID 11689568]
- Mpdz has protein binding; input Amotl2 [PMID 18824598]
- Mpdz has protein binding; input Amotl1 [PMID 18824598]
Other statements:
- Mpdz (located in apical plasma membrane) [PMID 17397395]
- Mpdz (located in bicellular tight junction) [PMID 11689568]
- Mpdz (located in cytoplasmic vesicle) [PMID 17397395]